MNXR171865: reaction in the MetaNetX namespace

Reaction: (S)-2-methylbutanoate + H(+) + compactin diol lactone = mevastatin + H2O
Mass and charge balanced.
Compounds:
- (S)-2-methylbutanoate (MNXM1107135; chebi:145932), C5H9O2, charge -1, SMILES CC[C@H](C)C(=O)[O-]
- H(+) (MNXM1; mnx:PROTON), H, charge 1, SMILES [H+]
- compactin diol lactone (MNXM47544; chebi:34652), C18H26O4, charge 0, SMILES C[C@H]1C=CC2=CCC[C@H](O)[C@@H]2[C@H]1CC[C@@H]1C[C@@H](O)CC(=O)O1
- mevastatin (MNXM61994; chebi:34848), C23H34O5, charge 0, SMILES CC[C@H](C)C(=O)O[C@H]1CCC=C2C=C[C@H](C)[C@H](CC[C@@H]3C[C@@H](O)CC(=O)O3)[C@H]21
- H2O (WATER; mnx:WATER), H2O, charge 0, SMILES [H]O[H]

The same reaction in each source database:
- Rhea 62744: mevastatin + H2O = compactin diol lactone + (S)-2-methylbutanoate + H(+)
